Pathway: hydrogen sulfide biosynthesis
Organism: Bacillus licheniformis (strain ATCC 14580 / DSM 13 / JCM 2505 / CCUG 7422 / NBRC 12200 / NCIMB 9375 / NCTC 10341 / NRRL NRS-1264 / Gibson 46)

Class: Sulfur metabolism

Sub-pathway: sulfite from sulfate
Step 1 of 3: Sulfate adenylyltransferase, gene sat (BLi01780), UniProt Q65JT9, EC 2.7.7.4
  sulfate + ATP + H(+) = adenosine 5'-phosphosulfate + diphosphate [RHEA:18133]
  Evidence for the pathway: by sequence model
Step 2 of 3: Adenylyl-sulfate kinase, gene cysC (BLi01781), UniProt Q65JT8, EC 2.7.1.25
  adenosine 5'-phosphosulfate + ATP = 3'-phosphoadenylyl sulfate + ADP + H(+) [RHEA:24152]
  Evidence for the pathway: by sequence model

Sub-pathway: hydrogen sulfide from sulfite (NADPH route)
Step 1 of 1: Sulfite reductase [NADPH] hemoprotein beta-component, gene cysI (BLi01303), UniProt Q65L57, EC 1.8.1.2
  hydrogen sulfide + 3 NADP(+) + 3 H2O = sulfite + 3 NADPH + 4 H(+) [RHEA:13801]
  Cofactors: siroheme, [4Fe-4S] cluster
  Function: Component of the sulfite reductase complex that catalyzes the 6-electron reduction of sulfite to sulfide. This is one of several activities required for the biosynthesis of L-cysteine from sulfate.
  Evidence for the pathway: by sequence model
